Relations between molecules in a Homo sapiens pathway from INOH.
These relations were computed from reaction records, so a cited paper may support only one of the underlying steps. Where INOH names a whole class, such as kinases, every member is listed, tested or not.

- Each of D-Ribose 5-phosphate, D-ribulose 5-phosphate is consumed under control of RPIA.
- D-Ribose 5-phosphate is used to produce D-ribulose 5-phosphate.
- D-ribulose 5-phosphate is used to produce D-Ribose 5-phosphate.
- RPIA controls production of D-Ribose 5-phosphate [PMID 14988808]; D-ribulose 5-phosphate.

Genes (1): RPIA
Small molecules (2): D-Ribose 5-phosphate; D-ribulose 5-phosphate

Pathway: D-Ribose 5-phosphate = D-Ribulose 5-phosphate ( Pentose phosphate cycle )